Candidate Homo sapiens genes, from OCR of the figure and alias matching: MMP14, EGR1, KLF10, IGFBP7, BTG2, INSR, VEGFA, AR, ESR1, FOS, EGR2, SMAD4, ID1, ID2, IHH

Caption: Functional interaction (FI) between differently expressed genes that belongs to the “response to hypoxia”, “response to organic substance”, “response to protein stimulus”, the “transforming growth factor β receptor signaling pathway”, and “transmembrane receptor protein serine threonine kinase signaling pathway”. In following figure “→“ stands for activating/catalyzing for FIs extracted from complexes or inputs, and “---” for predicted FIs.
Paper: Transcriptomic Pattern of Genes Regulating Protein Response and Status of Mitochondrial Activity Are Related to Oocyte Maturational Competence—A Transcriptomic Study. Błażej Chermuła, et al. Int J Mol Sci. 2019 May;20(9):2238. PMC6539048, F6
Pathway figure: Transcriptomic Pattern of Genes Regulating Protein Response and Status of Mitochondrial Activity Are Related to Oocyte Maturational Competence—A Transcriptomic Study.
